N(6)-[(R)-dihydrolipoyl]-L-lysyl-[protein] + glutaryl-CoA = N(6)-[(R)-S(8)-glutaryldihydrolipoyl]-L-lysyl-[protein] + CoA
Rhea reaction RHEA:86675

Left side:
- N(6)-[(R)-dihydrolipoyl]-L-lysyl-[protein]: GENERIC:10475; reactive part N(6)-[(R)-dihydrolipoyl]-L-lysine residue (CHEBI:83100)
- glutaryl-CoA [glutaryl-CoA(5−)]: CHEBI:57378; formula C26H37N7O19P3S, charge -5; SMILES CC(C)(COP(=O)([O-])OP(=O)([O-])OC[C@H]1O[C@@H](n2cnc3c(N)ncnc32)[C@H](O)[C@@H]1OP(=O)([O-])[O-])[C@@H](O)C(=O)NCCC(=O)NCCSC(=O)CCCC(=O)[O-]
Right side:
- N(6)-[(R)-S(8)-glutaryldihydrolipoyl]-L-lysyl-[protein]: GENERIC:20093; reactive part N(6)-[(R)-S(8)-glutaryldihydrolipoyl]-L-lysine residue (CHEBI:184385)
- CoA [coenzyme A(4−)]: CHEBI:57287; formula C21H32N7O16P3S, charge -4; SMILES CC(C)(COP(=O)([O-])OP(=O)([O-])OC[C@H]1O[C@@H](n2cnc3c(N)ncnc32)[C@H](O)[C@@H]1OP(=O)([O-])[O-])[C@@H](O)C(=O)NCCC(=O)NCCS
Reaction SMILES (left to right): *N[C@@H](CCCCNC(=O)CCCC[C@@H](S)CCS)C(*)=O.CC(C)(COP(=O)([O-])OP(=O)([O-])OC[C@H]1O[C@@H](N2C=NC3=C2N=CN=C3N)[C@H](O)[C@@H]1OP(=O)([O-])[O-])[C@@H](O)C(=O)NCCC(=O)NCCSC(=O)CCCC(=O)[O-]>>*N[C@@H](CCCCNC(=O)CCCC[C@@H](S)CCSC(=O)CCCC(=O)[O-])C(*)=O.CC(C)(COP(=O)([O-])OP(=O)([O-])OC[C@H]1O[C@@H](N2C=NC3=C2N=CN=C3N)[C@H](O)[C@@H]1OP(=O)([O-])[O-])[C@@H](O)C(=O)NCCC(=O)NCCS
Status: approved, chemically balanced.
Cross-references: KEGG R02571
Comment: RHEA:86675 part of RHEA:30795

Literature: PMID:29191460
